lipopeptide 8D1-1, lipopeptide 8D1-2 biosynthetic gene cluster from Streptomyces rochei (MIBiG BGC0001370)

Organism: Streptomyces rochei (NCBI taxon 1928)
Biosynthetic class: NRPS, Type I
Locus: KT362047.1
Annotation: completeness unknown, quality questionable.

Compounds
- lipopeptide 8D1-1: C66H82N14O27, 1502.5474 Da; SMILES CCCC1OC1C(=O)N[C@@H](CO)C(=O)N[C@@H]([C@@H](C)O)C(=O)N[C@@H](CC1=CNC2=C1C=CC=C2)C(=O)N[C@@H](CC(O)=O)C(=O)N[C@@H](CC(O)=O)C(=O)N[C@@H](C(=O)N[C@@H](CC(O)=O)C(=O)NCC(=O)N[C@H](C(O)CON)C(=O)N[C@@H](CCC(O)=O)C(=O)N[C@@H](CC1=CNC2=C1C=CC=C2)C(O)=O)C1=CC=C(O)C=C1
- lipopeptide 8D1-2: C66H84N14O28, 1520.5579 Da; SMILES CCCC(O)C(O)C(=O)N[C@@H](CO)C(=O)N[C@@H]([C@@H](C)O)C(=O)N[C@@H](CC1=CNC2=C1C=CC=C2)C(=O)N[C@@H](CC(O)=O)C(=O)N[C@@H](CC(O)=O)C(=O)N[C@@H](C(=O)N[C@@H](CC(O)=O)C(=O)NCC(=O)N[C@H](C(O)CON)C(=O)N[C@@H](CCC(O)=O)C(=O)N[C@@H](CC1=CNC2=C1C=CC=C2)C(O)=O)C1=CC=C(O)C=C1

Genes, in cluster order
- ALV82383.1 (539 aa, + strand): ABC transporter. predicted role: other
- ALV82361.1 (545 aa, + strand): regulator. predicted role: regulatory
- ALV82382.1 (71 aa, - strand): putative mbtH protein. predicted role: biosynthetic, additional
- ALV82365.1 (388 aa, - strand): lipase
- ALV82351.1 (143 aa, - strand): putative secreted protein
- ALV82369.1 (285 aa, - strand): prephenate dehydrogenase
- ALV82372.1 (151 aa, - strand): putative secreted protein
- ALV82348.1 (252 aa, - strand): ABC transporter
- ALV82359.1 (317 aa, - strand): ABC transporter ATP-binding protein. predicted role: transport
- ALV82374.1 (39 aa, - strand): hypothetical protein
- ALV82363.1 (571 aa, + strand): two component sensor kinase. predicted role: regulatory
- ALV82366.1 (222 aa, + strand): regulator. predicted role: regulatory
- ALV82375.1 (441 aa, - strand): putative aminotransferase. predicted role: biosynthetic, additional; domain order Aminotran_1_2
- ALV82386.1 (399 aa, - strand): putative oxidase
- ALV82353.1 (357 aa, - strand): 4-hydroxyphenylpyruvic acid dioxygenase
- ALV82390.1 (76 aa, - strand): hypothetical protein
- cda2PSI (ALV82356.1; 7293 aa, + strand): CDA peptide synthetase I. predicted role: biosynthetic; domain order Condensation_Starter - AMP-binding - PCP - Condensation_LCL - AMP-binding - PCP - Condensation_LCL - AMP-binding - PCP - Epimerization - TIGR01720 - Condensation_DCL - AMP-binding - PCP - Condensation_LCL - AMP-binding - PCP - Condensation_LCL - AMP-binding - PCP - Epimerization - TIGR01720
- cda2PS2 (ALV82384.1; 3637 aa, + strand): CDA peptide synthetase II. predicted role: biosynthetic; domain order NRPS-COM_Nterm - Cglyc - AMP-binding - PCP - Condensation_LCL - AMP-binding - PCP - Condensation_LCL - AMP-binding - PCP - Epimerization - TIGR01720
- cda2PS3 (ALV82388.1; 2407 aa, + strand): CDA peptide synthetase III. predicted role: biosynthetic; domain order NRPS-COM_Nterm - Condensation_DCL - AMP-binding - PCP - Condensation_LCL - AMP-binding - PCP - Thioesterase
- ALV82377.1 (272 aa, + strand): hydrolase. predicted role: biosynthetic, additional; domains PF00561, Abhydrolase_6
- ALV82370.1 (297 aa, + strand): phosphotransferase. predicted role: biosynthetic, additional; domains APH
- ALV82355.1 (616 aa, - strand): ABC transporter. predicted role: transport
- ALV82360.1 (333 aa, - strand): oxygenase. predicted role: biosynthetic, additional; domains TauD
- ALV82380.1 (267 aa, - strand): secreted protein
- ALV82350.1 (405 aa, - strand): salicylate hydroxylase. predicted role: biosynthetic, additional; domains Trp_halogenase
- ALV82391.1 (328 aa, - strand): 3-oxoacyl-[acyl carrier protein] synthase, KASIII. predicted role: biosynthetic, additional; domains fabH
- ALV82371.1 (575 aa, - strand): acyl-CoA oxidase. predicted role: biosynthetic, additional; domains Acyl-CoA_dh_M, Acyl-CoA_dh_1
- ALV82387.1 (406 aa, - strand): 3-oxoacyl-[acyl-carrier-protein] synthase, KASII. predicted role: biosynthetic, additional; domain order PKS_KS(Iterative-KS)
- ALV82381.1 (81 aa, - strand): acyl carrier protein. predicted role: biosynthetic, additional; domain order PP-binding
- ALV82385.1 (105 aa, - strand): hypothetical protein
- ALV82352.1 (176 aa, - strand): DNA-binding protein
- ALV82362.1 (193 aa, + strand): membrane protein
- ALV82378.1 (181 aa, + strand): hypothetical protein
- ALV82358.1 (168 aa, - strand): flavodoxin
- ALV82376.1 (243 aa, - strand): hypothetical protein
- ALV82373.1 (46 aa, - strand): hypothetical protein
- ALV82354.1 (287 aa, - strand): universal stress protein
- ALV82389.1 (340 aa, - strand): alcohol dehydrogenase. predicted role: biosynthetic, additional; domain order PKS_ER
- ALV82357.1 (308 aa, - strand): stress-inducible protein
- ALV82368.1 (166 aa, - strand): membrane protein
- ALV82379.1 (306 aa, - strand): stress-inducible protein
- ALV82367.1 (307 aa, - strand): carbamate kinase
- ALV82349.1 (333 aa, - strand): ornithine carbamoyltransferase. predicted role: biosynthetic, additional
- ALV82364.1 (180 aa, - strand): arginine deiminase

Assembly line
Modules named Unk have no recorded position, so they may be out of order or listed twice.
Module Unk01 on cda2PSI (NRPS type1): adenylation selecting serine [Structure-based inference [PMID 27451447]]
Module Unk02 on cda2PSI (NRPS type1): adenylation selecting threonine [Structure-based inference [PMID 27451447]]
Module Unk03 on cda2PSI (NRPS type1): adenylation selecting tryptophan [Structure-based inference [PMID 27451447]]
Module Unk04 on cda2PSI (NRPS type1): adenylation selecting aspartic acid [Structure-based inference [PMID 27451447]]
Module Unk05 on cda2PSI (NRPS type1): adenylation selecting aspartic acid [Structure-based inference [PMID 27451447]]
Module Unk06 on cda2PSI (NRPS type1): adenylation selecting 4-hydroxyphenylglycine [Structure-based inference [PMID 27451447]]
Module Unk07 on cda2PS2 (NRPS type1): adenylation selecting aspartic acid [Structure-based inference [PMID 27451447]]
Module Unk08 on cda2PS2 (NRPS type1): adenylation selecting glycine [Structure-based inference [PMID 27451447]]
Module Unk09 on cda2PS2 (NRPS type1): adenylation selecting asparagine, 3-hydroxyasparagine [Structure-based inference; Knock-out studies]
Module Unk10 on cda2PS3 (NRPS type1): adenylation selecting glutamic acid [Structure-based inference [PMID 27451447]]
Module Unk11 on cda2PS3 (NRPS type1): adenylation selecting tryptophan [Structure-based inference [PMID 27451447]]

References: PMID 27451447